Outer capsid protein VP4 (UniProt P39033, HMDBP14428); also called Hemagglutinin

Organism: Human rotavirus AU-1
Specific function: Spike-forming protein that mediates virion attachment to the host epithelial cell receptors and plays a major role in cell penetration, determination of host range restriction and virulence. Rotavirus attachment and entry into the host cell probably involves multiple sequential contacts between the outer capsid proteins VP4 and VP7, and the cell receptors. It is subsequently lost, together with VP7, following virus entry into the host cell. Following entry into the host cell, low intracellular or intravesicular Ca(2+) concentration probably causes the calcium-stabilized VP7 trimers to dissociate from the virion. This step is probably necessary for the membrane-disrupting entry step and the release of VP4, which is locked onto the virion by VP7. During the virus exit from the host cell, VP4 seems to be required to target the newly formed virions to the host cell lipid rafts.Forms the spike 'foot' and 'body' and acts as a membrane permeabilization protein that mediates release of viral particles from endosomal compartments into the cytoplasm. During entry, the part of VP5* that protrudes from the virus folds back on itself and reorganizes from a local dimer to a trimer. This reorganization may be linked to membrane penetration by exposing VP5* hydrophobic region. In integrin-dependent strains, VP5* targets the integrin heterodimer ITGA2/ITGB1 for cell attachment.Forms the head of the spikes and mediates the recognition of specific host cell surface glycans. It is the viral hemagglutinin and an important target of neutralizing antibodies. In sialic acid-dependent strains, VP8* binds to host cell sialic acid, most probably a ganglioside, providing the initial contact. In some other strains, VP8* mediates the attachment to histo-blood group antigens (HBGAs) for viral entry.
Domains: Rota_VP4_MID (PF17477), VP4_helical (PF17478)

Gene Ontology
Biological process: viral entry via permeabilization of inner membrane; permeabilization of host organelle membrane involved in viral entry into host cell; virion attachment to host cell
Cellular component: host cytoskeleton; host cell rough endoplasmic reticulum; host cell endoplasmic reticulum-Golgi intermediate compartment; viral outer capsid; host cell plasma membrane; membrane

References
PMID 16575520, PMID 1322955